RHEA:39543: 3-oxo-(21Z,24Z,27Z,30Z,33Z)-hexatriacontapentaenoyl-CoA + NADPH + H(+) = (3R)-hydroxy-(21Z,24Z,27Z,30Z,33Z)-hexatriacontapentaenoyl-CoA + NADP(+)

Left side:
- 3-oxo-(21Z,24Z,27Z,30Z,33Z)-hexatriacontapentaenoyl-CoA [(21Z,24Z,27Z,30Z,33Z)-3-oxohexatriacontapentaenoyl-CoA(4−)]: CHEBI:74261; formula C57H90N7O18P3S, charge -4; SMILES CC/C=C\C/C=C\C/C=C\C/C=C\C/C=C\CCCCCCCCCCCCCCCCCC(=O)CC(=O)SCCNC(=O)CCNC(=O)[C@H](O)C(C)(C)COP(=O)([O-])OP(=O)([O-])OC[C@H]1O[C@@H](n2cnc3c(N)ncnc32)[C@H](O)[C@@H]1OP(=O)([O-])[O-]
- NADPH [NADPH(4−)]: CHEBI:57783; formula C21H26N7O17P3, charge -4; SMILES NC(=O)C1=CN([C@@H]2O[C@H](COP(=O)([O-])OP(=O)([O-])OC[C@H]3O[C@@H](n4cnc5c(N)ncnc54)[C@H](OP(=O)([O-])[O-])[C@@H]3O)[C@@H](O)[C@H]2O)C=CC1
- H(+) [hydron]: CHEBI:15378; formula H, charge 1; SMILES [H+]
Right side:
- (3R)-hydroxy-(21Z,24Z,27Z,30Z,33Z)-hexatriacontapentaenoyl-CoA [(3R,21Z,24Z,27Z,30Z,33Z)-3-hydroxyhexatriacontapentaenoyl-CoA(4−)]: CHEBI:76477; formula C57H92N7O18P3S, charge -4; SMILES CC/C=C\C/C=C\C/C=C\C/C=C\C/C=C\CCCCCCCCCCCCCCCCC[C@@H](O)CC(=O)SCCNC(=O)CCNC(=O)[C@H](O)C(C)(C)COP(=O)([O-])OP(=O)([O-])OC[C@H]1O[C@@H](n2cnc3c(N)ncnc32)[C@H](O)[C@@H]1OP(=O)([O-])[O-]
- NADP(+) [NADP(3−)]: CHEBI:58349; formula C21H25N7O17P3, charge -3; SMILES NC(=O)c1ccc[n+]([C@@H]2O[C@H](COP(=O)([O-])OP(=O)([O-])OC[C@H]3O[C@@H](n4cnc5c(N)ncnc54)[C@H](OP(=O)([O-])[O-])[C@@H]3O)[C@@H](O)[C@H]2O)c1
Reaction SMILES (left to right): CC/C=C\C/C=C\C/C=C\C/C=C\C/C=C\CCCCCCCCCCCCCCCCCC(=O)CC(=O)SCCNC(=O)CCNC(=O)[C@H](O)C(C)(C)COP(=O)([O-])OP(=O)([O-])OC[C@H]1O[C@@H](N2C=NC3=C2N=CN=C3N)[C@H](O)[C@@H]1OP(=O)([O-])[O-].NC(=O)C1=CN([C@@H]2O[C@H](COP(=O)([O-])OP(=O)([O-])OC[C@H]3O[C@@H](N4C=NC5=C4N=CN=C5N)[C@H](OP(=O)([O-])[O-])[C@@H]3O)[C@@H](O)[C@H]2O)C=CC1.[H+]>>CC/C=C\C/C=C\C/C=C\C/C=C\C/C=C\CCCCCCCCCCCCCCCCC[C@@H](O)CC(=O)SCCNC(=O)CCNC(=O)[C@H](O)C(C)(C)COP(=O)([O-])OP(=O)([O-])OC[C@H]1O[C@@H](N2C=NC3=C2N=CN=C3N)[C@H](O)[C@@H]1OP(=O)([O-])[O-].NC(=O)C1=CC=C[N+]([C@@H]2O[C@H](COP(=O)([O-])OP(=O)([O-])OC[C@H]3O[C@@H](N4C=NC5=C4N=CN=C5N)[C@H](OP(=O)([O-])[O-])[C@@H]3O)[C@@H](O)[C@H]2O)=C1
Status: approved, chemically balanced.
Gene Ontology function: GO:0018454 acetoacetyl-CoA reductase activity
Specific form of: a very-long-chain (3R)-3-hydroxyacyl-CoA + NADP(+) = a very-long-chain 3-oxoacyl-CoA + NADPH + H(+) (RHEA:48680)

Literature: PMID:12482854
